MNXR171322: reaction in the MetaNetX namespace

Reaction: L-cysteinyl-[protein] (MNXM1089926) + fumarate (MNXM737340) = S-(2-succinyl)-L-cysteinyl-[protein] (MNXM1091066)
Not balanced or not checked.

The same reaction in each source database:
- Rhea 59508: L-cysteinyl-[protein] + fumarate = S-(2-succinyl)-L-cysteinyl-[protein]
